MNXR176620: RXN-13192.c

Reaction: 2 NADP(+) (MNXM5) + 3-5-Dihydroxy-Flavanones (MNXM740437) + 2 H2O (WATER) = a flavanone (MNXM729999) + 2 O2 (MNXM735438) + 2 NADPH (MNXM738702)
Not balanced or not checked.
EC numbers: 1.14.13.88 (Transferred entry: 1.14.14.81)

The same reaction in each source database:
- ModelSEED rxn23457 (RXN-13192.c): 2 NADPH + 2 O2 + 2 H+ + FLAVANONES = 2 H2O + 2 NADP + 3-5-Dihydroxy-Flavanones
